# IL6 (interleukin 6)

Organism: Homo sapiens
Source: CollecTRI2
Regulator class: other regulator or complex
Content: signed links from curated resources and from text mining of abstracts (ExTRI2); counts in brackets are statements of an increase or a decrease

Activated targets (7):
- CXCL8 (C-X-C motif chemokine ligand 8): GOA
- HAMP (hepcidin antimicrobial peptide): GOA
- IL10 (interleukin 10): GOA; PMID 31886314
- IL1B (interleukin 1 beta): GOA; PMID 31886314
- NOS2 (nitric oxide synthase 2): GOA
- TNF (tumor necrosis factor): GOA
- VTCN1 (V-set domain containing T cell activation inhibitor 1): GOA

Repressed targets (1):
- GCH1 (GTP cyclohydrolase 1): SIGNOR (0 up, 3 down); PMID 12859689
